Class: enzyme

Ligands:
1. compound 3 [PMID: 26191365] (allosteric modulator, negative; pKd 6.4; human; PMID 26191365)
2. FRAX486 (inhibitor, inhibition, family selective; pIC50 7.4; human; PMID 23509247)
3. FRAX597 (inhibitor, inhibition, family selective; pIC50 7.9; human; PMID 23960073)
4. Il-94 (inhibitor, inhibition; pIC50 7.2; human; PMID 24900689)
5. PF-3758309 (inhibitor, inhibition, non-selective; pIC50 6.7; human; PMID 26191365)
6. PQA-18 (inhibitor, inhibition; pIC50 8.0; human; PMID 26827943)
7. compound 4 [PMID: 24432870] (inhibitor, inhibition; pIC50 6.0; human; PMID 26191365)
8. staurosporine (inhibitor, inhibition; pIC50 9.0; human; PMID 19397322)

Target: p21 (RAC1) activated kinase 2
Family: PAKA subfamily
Genes: human PAK2; mouse Pak2; rat Pak2